# D-ribose pyranase (rbsD, b3748, UniProt P04982)

Organism: Escherichia coli K-12 MG1655
EC: 5.4.99.62
Location: Cytoplasm (Potential)
General function: Involved in intramolecular lyase activity
Specific function: Catalyzes the interconversion of beta-pyran and beta- furan forms of D-ribose. It also catalyzes the conversion between beta-allofuranose and beta-allopyranose

## Reactions
beta-D-Ribopyranose => beta-D-ribofuranose (PMID 22102590)

## Metabolites
Adenosine triphosphate; ADP; beta-D-Allofuranose; beta-D-ribofuranose; beta-D-Ribopyranose; Hydrogen ion; Phosphate; Ribose; Water

## Gene Ontology
Process: carbohydrate transport; establishment of localization; transport

## References
PMID 3011793, PMID 9278503, PMID 7686882, PMID 16731978, PMID 16738553, PMID 11320319, PMID 12738765, PMID 15060078, PMID 8226635